# COTL1
Organism: Homo sapiens
Identifier: Q14019
Protein name: Coactosin-like protein

Regulation collected from pathway and interaction resources:
1. AR (Androgen receptor) regulates transcription of COTL1 [HTRIdb; PMID 20610535]
2. FOXP3 (Forkhead box protein P3) regulates transcription of COTL1 [HTRIdb; PMID 20554955]
3. Binding partners, no direction known: ACTA1 [HINT, HPRD; PMID 11297527, 11583571]; ALOX5 [BioGRID, DIP, HINT, HPRD, InnateDB, IntAct, Lit-BM-17, SPIKE; PMID 16924104, 19579006, 19807693, 25034252, 10051563, 11297527, 17145710]

Intercellular roles and location: ecm, extracellular, intracellular